Regulon: UriR regulon
Species: Listeria innocua Clip11262
Database: RegPrecise 3
Biological process: Nucleoside utilization
Effector: Pyrimidine nucleoside
Regulator family: LacI
Regulator locus tag: lin2102
Regulog: UriR - Listeriaceae
Regulator type: Transcription factor
Size: 1 genes in 1 operons
Method: comparative genomics reconstruction; positions are relative to the first gene's start codon

Regulated operons:
Operon pdp
  Site: TTAGTAAAACGGTTTACTTA at -89 (score 7.1)
  pdp (lin2101): Pyrimidine-nucleoside phosphorylase (EC 2.4.2.2)
